MetaCyc pathway: superpathway of diterpene resin acids biosynthesis

46 reactions in ModelSEED biochemistry, ordered through shared intermediates.

1. rxn04175 | Copalyl-diphosphate diphosphate-lyase (cyclizing) | Copalyl diphosphate => PPi + Abietadiene | EC 4.2.3.18
2. rxn04224 | Abietadiene,NADPH:oxygen oxidoreductase (18-hydroxylating) | Abietadiene => Abietol | EC 1.14.13.108
3. rxn24967 | abietadienol,NADPH:oxygen oxidoreductase (18-hydroxylating) | NADPH + O2 + H+ + Abietol => H2O + NADP + abietadiene-diol
4. rxn24968 | abietadiene-diol hydrolase | abietadiene-diol <=> H2O + Abietal
5. rxn04230 | Abietadienal:NAD+ oxidoreductase | Abietal => Abietate | EC 1.2.1.74
6. rxn04176 | ent-Copalyl-diphosphate diphosphate-lyase [ent-abieta-8(14),12-diene-forming] | Copalyl diphosphate => PPi + Levopimaradiene | EC 4.2.3.-, 4.2.3.32
7. rxn24972 | RXN-8515.c | NADPH + O2 + H+ + Levopimaradiene => H2O + NADP + levopimaradienol | EC 1.14.13.-
8. rxn24974 | RXN-8517.c | NADPH + O2 + H+ + levopimaradienol => H2O + NADP + levopiramadiene-diol | EC 1.14.13.-
9. rxn24973 | RXN-8516.c | levopiramadiene-diol <=> H2O + levopimaradienal
10. rxn24975 | RXN-8518.c | NADPH + O2 + levopimaradienal => H2O + NADP + L-Pimaric acid | EC 1.14.13.-
11. rxn04177 | ent-Copalyl-diphosphate diphosphate-lyase [ent-abieta-8(14),12-diene-forming] | Copalyl diphosphate => PPi + Neoabietadiene | EC 4.2.3.-, 4.2.3.32
12. rxn24976 | RXN-8519.c | NADPH + O2 + H+ + Neoabietadiene => H2O + NADP + neoabietadienol | EC 1.14.13.-
13. rxn24977 | RXN-8520.c | NADPH + O2 + H+ + neoabietadienol => H2O + NADP + neoabietadiene-diol | EC 1.14.13.-
14. rxn24978 | RXN-8521.c | neoabietadiene-diol <=> H2O + neoabietadienal
15. rxn24979 | RXN-8522.c | NADPH + O2 + neoabietadienal => H2O + NADP + Neoabietic acid | EC 1.14.13.-
16. rxn04178 | ent-Copalyl-diphosphate diphosphate-lyase [ent-abieta-8(14),12-diene-forming] | Copalyl diphosphate => PPi + Palustradiene | EC 4.2.3.-, 4.2.3.32
17. rxn24980 | RXN-8523.c | NADPH + O2 + H+ + Palustradiene => H2O + NADP + Palustradienol | EC 1.14.13.-
18. rxn24981 | RXN-8524.c | NADPH + O2 + H+ + Palustradienol => H2O + NADP + palustradiene-diol | EC 1.14.13.-
19. rxn24982 | RXN-8525.c | palustradiene-diol <=> H2O + Palustradienal
20. rxn24983 | RXN-8526.c | NADPH + O2 + Palustradienal => H2O + NADP + NSC 148945 | EC 1.14.13.-
21. rxn15607 | (+)-Copalyl-diphosphate lyase (decyclizing) | Geranylgeranyl diphosphate => Copalyl diphosphate | EC 5.5.1.12
22. rxn15976 | Copalyl diphosphate-lyase (isopimara-7,15-diene-forming) | Copalyl diphosphate => PPi + Isopimara-7,15-diene | EC 4.2.3.44
23. rxn24991 | RXN-8535.c | NADPH + O2 + H+ + Isopimara-7,15-diene => H2O + NADP + Isopimaradienol | EC 1.14.13.-
24. rxn24992 | RXN-8536.c | NADPH + O2 + H+ + Isopimaradienol => H2O + NADP + isopimara-7,15-diene-diol | EC 1.14.13.-
25. rxn24993 | RXN-8537.c | isopimara-7,15-diene-diol <=> H2O + Isopimaradienal
26. rxn24994 | RXN-8538.c | NADPH + O2 + Isopimaradienal => H2O + NADP + Isopimaric acid | EC 1.14.13.-
27. rxn24969 | RXN-8510.c | NADPH + O2 + Abietal => H2O + NADP + Abietate | EC 1.14.13.-
28. rxn24986 | RXN-8530.c | Abietadiene + Acceptor <=> dehydroabietadiene + Donor-H2
29. rxn24987 | RXN-8531.c | NADPH + O2 + H+ + dehydroabietadiene => H2O + NADP + dehydroabietadienol | EC 1.14.13.-
30. rxn24988 | RXN-8532.c | NADPH + O2 + H+ + dehydroabietadienol => H2O + NADP + dehydroabietadiene-diol | EC 1.14.13.-
31. rxn24989 | RXN-8533.c | dehydroabietadiene-diol <=> H2O + dehydroabietadienal
32. rxn24990 | RXN-8534.c | NADPH + O2 + dehydroabietadienal => H2O + NADP + Dehydroabietate | EC 1.14.13.-
33. rxn39682 | Copalyl-diphosphate diphosphate-lyase (cyclizing) | Copalyl diphosphate => PPi + Abietadiene | EC 4.2.3.18
34. rxn47328 | unnamed reaction | O2 + Abietadiene + Reduced flavin <=> H2O + H+ + Abietol + Flavin | EC 1.14.14.144
35. rxn40787 | abietadienol,NADPH:oxygen oxidoreductase (18-hydroxylating) | O2 + Abietol + Reduced flavin <=> H2O + H+ + Flavin + abietadiene-diol
36. rxn39683 | copalyl-diphosphate diphosphate-lyase [abieta-8(14),12-diene-forming] | Copalyl diphosphate => PPi + Levopimaradiene | EC 4.2.3.32
37. rxn39684 | ent-copalyl-diphosphate diphosphate-lyase [ent-abieta-8(14),12-diene-forming] | Copalyl diphosphate => PPi + Neoabietadiene | EC 4.2.3.132
38. rxn39685 | ent-Copalyl-diphosphate diphosphate-lyase [ent-abieta-8(14),12-diene-forming] | Copalyl diphosphate => PPi + Palustradiene
39. rxn39690 | Abietadienal:NAD+ oxidoreductase | H2O + NAD + Abietal => NADH + 2 H+ + Abietate | EC 1.2.1.74; dG'0 -8.6 +/- 0.4 kcal/mol (eQuilibrator)
40. rxn43100 | unnamed reaction | O2 + Isopimaradienol + Reduced flavin <=> H2O + H+ + Flavin + isopimara-7,15-diene-diol
41. rxn43460 | unnamed reaction | O2 + Reduced flavin + levopimaradienal <=> H2O + 2 H+ + L-Pimaric acid + Flavin
42. rxn44228 | unnamed reaction | O2 + Abietal + Reduced flavin <=> H2O + 2 H+ + Abietate + Flavin
43. rxn46600 | unnamed reaction | O2 + Isopimaradienal + Reduced flavin <=> H2O + 2 H+ + Isopimaric acid + Flavin
44. rxn46672 | unnamed reaction | O2 + Reduced flavin + dehydroabietadienal <=> H2O + 2 H+ + Dehydroabietate + Flavin
45. rxn47151 | unnamed reaction | O2 + Reduced flavin + dehydroabietadienol <=> H2O + H+ + Flavin + dehydroabietadiene-diol
46. rxn47826 | unnamed reaction | O2 + Reduced flavin + levopimaradienol <=> H2O + H+ + Flavin + levopiramadiene-diol

Classes: Diterpenoid Biosynthesis; Terpenoid Biosynthesis; Secondary Metabolite Biosynthesis

Contains: abietic acid biosynthesis; dehydroabietic acid biosynthesis; isopimaric acid biosynthesis; levopimaric acid biosynthesis; neoabietic acid biosynthesis; palustric acid biosynthesis